HCFC1 (Homo sapiens): relations recorded in Comparative Toxicogenomics Database
Gene-to-gene relations here were derived automatically, often by joining two papers through a shared chemical. They need not mean that one gene acts on the other.

HCFC1 has its state changed by OGA.
HCFC1 is affected by (+)-catechin [PMID 15465739]; 17beta-estradiol [PMID 23019147]; 2-methylcholine [PMID 21179406]; Aroclor 1254 [PMID 16934159]; Arsenic [PMID 25304211]; Arsenic Trioxide [PMID 25555879]; CGP 52608 [PMID 28238834]; Cuprizon [PMID 34122009]; Delta(9)-tetrahydrocannabinol [PMID 29691375]; FR900359 [PMID 37730182]; Flavonoids analog [PMID 15465739]; L-ascorbic acid [PMID 25555879]; N(alpha)-methyl-L-tryptophan [PMID 31054353]; Vitamin E [PMID 19244175]; atrazine [PMID 22378314, 25929836]; benzatropine [PMID 34122009]; benzo[a]pyrene [PMID 27901495]; bisphenol A [PMID 31675489]; butanal [PMID 26079696]; cadmium atom [PMID 35301059]; caffeine [PMID 35688186]; carmustine [PMID 15980968]; cisplatin [PMID 27594783]; cobalt dichloride [PMID 19320972]; coumarin [PMID 35688186].
HCFC1 is affected by dicrotophos [PMID 28302478]; doxorubicin [PMID 29803840]; enzyme inhibitor [PMID 23301498]; haloperidol [PMID 34122009]; hydrogen peroxide [PMID 21179406]; irinotecan [PMID 18927307]; ivermectin [PMID 32959892]; perfluorooctanoic acid [PMID 26879310]; polyphenol [PMID 15465739]; ribonucleotide; rotenone [PMID 29955902]; sodium arsenite [PMID 34032870]; trichostatin A [PMID 28542535]; valproic acid [PMID 25979313, 29154799].
HCFC1 is in a complex with RORA.